Organism: Bacillus anthracis (strain A0248)

Member: Acyl carrier protein, gene acpP (BAA_4012), UniProt C3P5Q1
  Location: Cytoplasm
  Function: Carrier of the growing fatty acid chain in fatty acid biosynthesis.
  Evidence for the pathway: by sequence model

Pathway: fatty acid biosynthesis (lipid metabolism) in Bacillus anthracis (strain A0248).
